A biochemical reaction

Equation
Cyanate + H+ + HCO3- <=> CO2 + Carbamate

Compounds
  CO2 (C00011, CO2)
  H+ (C00080, H)
  HCO3- (C00288, HCO3)
  Cyanate (C01417, CHNO)
  Carbamate (C01563, CH3NO2)

Substrate-product pairs
  Cyanate / Carbamate (RC00952)
  CO2 / HCO3- (RC02807)

Pathways
  Nitrogen metabolism (map00910)
  Metabolic pathways (map01100)

The reaction described above: carbamate hydro-lyase
KEGG reaction R03546
Also called: cyanate hydratase; cyanate C-N-lyase

Enzymes
  4.3.99.2 Transferred to (EC 4.2.1.104)

Orthologs
  cyanate lyase (cynS, K01725): Arabidopsis CYN; E. coli cynS

Comment
  the first step of two-step reaction (see R10079, R03546+R07316)
  bicarbonate is recycled (see R10092)

Cross-references
  RHEA: 17404 18492

References
  Johnson WV and Anderson PM. Bicarbonate is a recycling substrate for cyanase. J Biol Chem 262:9021-5 (1987) PMID:3110153
  Anderson PM et al. Reaction of the N-terminal methionine residues in cyanase with diethylpyrocarbonate. Biochemistry 33:14121-5 (1994) PMID:7947823
